Suggested mechanism of rFlaA:Betv1-mediated mDC activation
NFκB- and MAP-Kinase Signaling Contribute to the Activation of Murine Myeloid Dendritic Cells by a Flagellin A: Allergen Fusion Protein. Tobias Moeller, et al. Cells. 2019 Apr;8(4):355. PMC6523117, Figure 7

Suggested mechanism of rFlaA:Betv1-mediated mDC activation. Stimulation of mDCs with rFlaA:Betv1 results in enhanced uptake of the fusion protein and a mammalian target of rapamycin (complex 1) (mTORC1)-dependent activation of mDC metabolism and immune modulatory IL-10 secretion, likely mediated by hypoxia-inducible factor 1-alpha (HIF-1α)- and avian myelocytomatosis virus oncogene cellular homology (c-Myc)- and signal transducer/activator of transcription 3 (STAT-3)-signaling, respectively (1). rFlaA:Betv1 also triggers a myeloid differentiation primary response 88 (MyD88)-dependent, interleukin-1 receptor-associated kinase 1 (IRAK1)/IRAK4/TNF receptor associated factor 6 (TRAF6)/transforming growth factor beta-activated kinase 1 (TAK1)-mediated activation of the MAP kinase signaling pathway (2). Once activated, MAPK-signaling can cross-trigger activation and nuclear translocation of NFκB via TAK1-mediated activation of IKKα (3). Here, both NFκB- (promoting IL-12 secretion) and MAP kinase-signaling (promoting IL-6 and TNF-α secretion) contribute to rFlaA:Betv1-induced pro-inflammatory cytokine secretion. In addition, the activation of MAP kinase signaling can cross-activate the mTOR pathway by either inhibiting tuberous sclerosis complex 1/2 (TSC-1/TSC-2) complexes, phosphorylation of regulatory associated protein of mTOR (RAPTOR), or direct activation of mTOR downstream targets like p70 S6 kinase by ERK/ribosomal S6 kinase (RSK) (4). The MAPK-dependent mTOR activation also contributes to IL-10 secretion while contributing to rFlaA:Betv1-induced activation of mDC metabolism via JNK MAPK activation. The different inhibitors used in this study are indicated in orange, orange arrows depict inhibitory signals, black arrows depict activating signals.

Automatic matches of the figure's words to Homo sapiens gene names (unchecked): TLR5, MYD88, IRAK1, IRAK4, TRAF6, MTOR, STAT3
